trefoil factor 2
KEGG ortholog K22453
Symbol: TFF2

[Functional classification]
- KEGG Orthology (KO) > Not Included in Pathway or Brite > Unclassified: signaling and cellular processes > Structural proteins

[Genes in model organisms]
- Homo sapiens (human): TFF2
- Mus musculus (house mouse): Tff2
- Rattus norvegicus (rat): Tff2

[References]
- Tomasetto C et al. hSP, the domain-duplicated homolog of pS2 protein, is co-expressed with pS2 in stomach but not in breast carcinoma. EMBO J 9:407-14 (1990) PMID:2303034
